Rifampin (part 2 of 3)
Homo sapiens, Comparative Toxicogenomics Database, MeSH D012293

- NR1I2 protein promotes the reaction [[SRC protein co-treated with Rifampin] results in increased expression of CYP3A4 mRNA] (PMID 25069801)
- NR3C1 protein promotes the reaction [Rifampin results in increased expression of CYP3A4 mRNA] (PMID 10219967)
- ochratoxin A inhibits the reaction [Rifampin results in increased expression of CYP3A4 mRNA] (PMID 26341324)
- ochratoxin A inhibits the reaction [Rifampin results in increased expression of CYP3A4 protein] (PMID 26341324)
- oxiconazole inhibits the reaction [Rifampin promotes the reaction [NR1I2 results in increased expression of CYP3A4 mRNA]] (PMID 17998298)
- periodate-oxidized adenosine inhibits the reaction [Dimethyl Sulfoxide promotes the reaction [Rifampin results in increased expression of CYP3A4 mRNA]] (PMID 31877331)
- [PPARGC1A protein co-treated with Rifampin] results in increased expression of CYP3A4 mRNA (PMID 25069801)
- PRMT1 protein affects the reaction [Dimethyl Sulfoxide promotes the reaction [Rifampin results in increased expression of CYP3A4 mRNA]] (PMID 31877331)
- PRMT1 protein affects the reaction [[Dimethyl Sulfoxide results in increased susceptibility to Rifampin] which results in increased expression of CYP3A4 mRNA] (PMID 31877331)
- PRMT1 protein affects the reaction [Rifampin results in increased expression of CYP3A4 mRNA] (PMID 31877331)
- Rifampin binds to and results in increased activity of CYP3A4 protein (PMID 23899473)
- [Rifampin binds to and results in increased activity of NR1I2 protein] which results in increased expression of CYP3A4 mRNA (PMID 23845848)
- [Rifampin binds to CYP3A4 promoter] which results in increased expression of CYP3A4 mRNA (PMID 12851153, 12851153)
- [Rifampin co-treated with Monocrotophos] results in increased activity of CYP3A4 protein (PMID 22733800)
- [Rifampin co-treated with Monocrotophos] results in increased expression of CYP3A4 mRNA (PMID 22733800)
- [Rifampin co-treated with Monocrotophos] results in increased expression of CYP3A4 protein (PMID 22733800)
- [Rifampin co-treated with NR1I2 protein] results in increased expression of CYP3A4 mRNA (PMID 20361990, 22093699, 23707768)
- Rifampin inhibits the reaction [CYP3A4 protein results in increased chemical synthesis of 1-hydroxymethylmidazolam] (PMID 12695342)
- Rifampin inhibits the reaction [CYP3A4 protein results in increased chemical synthesis of 4-hydroxymidazolam] (PMID 12695342)
- Rifampin inhibits the reaction [CYP3A4 protein results in increased hydroxylation of Midazolam] (PMID 12695342)
- Rifampin promotes the reaction [Calcitriol results in increased expression of CYP3A4 mRNA] (PMID 21742782)
- Rifampin promotes the reaction [CYP3A4 protein results in increased chemical synthesis of 1-hydroxymethylmidazolam] (PMID 20233841)
- Rifampin promotes the reaction [CYP3A4 protein results in increased hydroxylation of Midazolam] (PMID 20233841)
- Rifampin promotes the reaction [CYP3A4 protein results in increased metabolism of Lidocaine] (PMID 9298257)
- Rifampin promotes the reaction [[HNF4A co-treated with NCOA6] results in increased expression of CYP3A4 mRNA] (PMID 21292004)
- Rifampin promotes the reaction [[HNF4A co-treated with NR1I2] results in increased expression of CYP3A4 mRNA] (PMID 21292004)
- Rifampin promotes the reaction [[NCOA1 protein binds to NR1I2 protein] which results in increased expression of CYP3A4 mRNA] (PMID 11581012)
- Rifampin promotes the reaction [NR1I2 protein binds to CYP3A4 promoter] (PMID 21641981)
- Rifampin promotes the reaction [NR1I2 protein results in increased expression of CYP3A4 mRNA] (PMID 12417264, 21292004, 21402137)
- Rifampin promotes the reaction [NR1I2 results in increased expression of CYP3A4 mRNA] (PMID 17998298)
- Rifampin promotes the reaction [[RXRA protein binds to NR1I2 protein] which results in increased expression of CYP3A4 mRNA] (PMID 16632523)
- [Rifampin results in increased activity of NR1I2 protein] which results in increased activity of CYP3A4 protein (PMID 33629115)
- [[Rifampin results in increased activity of NR1I2 protein] which results in increased activity of CYP3A4 protein] which results in increased metabolism of and results in increased activity of and results in increased susceptibility to Cobicistat (PMID 33629115)
- [Rifampin results in increased activity of NR1I2 protein] which results in increased expression of CYP3A4 mRNA (PMID 17041008, 21127053, 25455453)
- Rifampin results in increased expression of and results in increased activity of CYP3A4 protein (PMID 14709624, 15769886, 15802389)
- [Rifampin results in increased expression of CYP3A4 protein] which results in decreased abundance of Ethinyl Estradiol (PMID 22524704)
- [Rifampin results in increased expression of CYP3A4 protein] which results in decreased abundance of Midazolam (PMID 22524704)
- [Rifampin results in increased expression of CYP3A4 protein] which results in increased hydroxylation of Testosterone (PMID 22524704)
- [Rifampin results in increased expression of NR1I2 protein] which results in increased expression of and results in increased activity of CYP3A4 protein (PMID 22687401)
- [RXRA protein co-treated with Rifampin] results in increased expression of CYP3A4 mRNA (PMID 25069801)
- Skatole inhibits the reaction [Rifampin results in increased expression of CYP3A4 mRNA] (PMID 28571685)
- Skatole inhibits the reaction [Rifampin results in increased expression of CYP3A4 protein] (PMID 28571685)
- sodium arsenite inhibits the reaction [Rifampin results in increased expression of and results in increased activity of CYP3A4 protein] (PMID 15833926)
- sodium arsenite inhibits the reaction [Rifampin results in increased expression of CYP3A4 mRNA] (PMID 15833926, 22310326)
- [SRC protein co-treated with Rifampin] results in increased expression of CYP3A4 mRNA (PMID 25069801)
- sulforaphane inhibits the reaction [Rifampin results in increased expression of CYP3A4] (PMID 23153560)
- [Tetrachlorodibenzodioxin co-treated with Rifampin] results in increased expression of CYP3A4 mRNA (PMID 29162470)
- Tetrachlorodibenzodioxin inhibits the reaction [Rifampin results in increased expression of CYP3A4 mRNA] (PMID 28571685)
- Tetrachlorodibenzodioxin inhibits the reaction [Rifampin results in increased expression of CYP3A4 protein] (PMID 28571685)
- Thapsigargin inhibits the reaction [Rifampin results in increased expression of CYP3A4 mRNA] (PMID 25616597)
- trichostatin A affects the reaction [Dimethyl Sulfoxide promotes the reaction [Rifampin results in increased expression of CYP3A4 mRNA]] (PMID 31877331)
- trichostatin A promotes the reaction [Rifampin results in increased expression of CYP3A4 mRNA] (PMID 31877331)
- [Isoniazid co-treated with Rifampin co-treated with Pyrazinamide co-treated with Ethambutol] results in increased expression of CYP7A1 protein (PMID 35835356)
- NR1I2 protein promotes the reaction [Rifampin results in decreased expression of CYP7A1 mRNA] (PMID 21127053)
- [Rifampin co-treated with NR1I2 protein] results in decreased expression of CYP8B1 mRNA (PMID 21127053)
- 4-phenylbutyric acid inhibits the reaction [Rifampin results in increased expression of DDIT3 mRNA] (PMID 27470132)
- [Rifampin results in increased activity of NR1I2 protein] which results in increased expression of DHCR24 mRNA (PMID 22101211)
- [Rifampin co-treated with NR1I2 protein] results in increased expression of EDN1 mRNA (PMID 21127053)
- [Rifampin co-treated with NR1I2 protein] results in increased expression of EGR1 mRNA (PMID 21127053)
- [Rifampin co-treated with NR1I2 protein] results in increased expression of EGR2 mRNA (PMID 21127053)
- [Rifampin co-treated with NR1I2 protein] results in increased expression of EGR4 mRNA (PMID 21127053)
- 4-phenylbutyric acid inhibits the reaction [Rifampin results in increased expression of EIF2AK3 mRNA] (PMID 27470132)
- 4-phenylbutyric acid inhibits the reaction [Rifampin results in increased expression of EIF2AK3 protein] (PMID 27470132)
- [Rifampin co-treated with NR1I2 protein] results in increased expression of EPAS1 mRNA (PMID 21127053)
- pimecrolimus inhibits the reaction [Rifampin results in increased expression of EPHX1 mRNA] (PMID 29356861)
- Rifampin results in increased expression of and results in increased phosphorylation of ERN1 protein (PMID 32535746)
- Mifepristone inhibits the reaction [Rifampin inhibits the reaction [FAS protein results in increased expression of FASLG protein]] (PMID 12645856)
- Rifampin inhibits the reaction [FAS protein results in increased expression of FASLG protein] (PMID 12645856)
- pimecrolimus inhibits the reaction [Rifampin results in increased expression of FASN mRNA] (PMID 29356861)
- [Rifampin binds to and results in increased activity of NR1I2 protein] which results in increased expression of FGF19 mRNA (PMID 17696253)
- [Rifampin co-treated with NR1I2 protein] results in decreased expression of FOXA1 mRNA (PMID 21127053)
- INS protein inhibits the reaction [[Rifampin co-treated with NR1I2 protein] results in increased expression of G6PC1 mRNA] (PMID 24204015)
- [Rifampin co-treated with NR1I2 protein] results in increased expression of G6PC1 mRNA (PMID 24204015)
- SGK2 mutant form affects the reaction [Rifampin affects the expression of G6PC1 mRNA] (PMID 24204015)
- SGK2 mutant form inhibits the reaction [[Rifampin co-treated with NR1I2 protein] results in increased expression of G6PC1 mRNA] (PMID 24204015)
- NR1I2 protein promotes the reaction [Rifampin results in increased expression of GADD45B mRNA] (PMID 21127053)
- [Rifampin co-treated with NR1I2 protein] results in decreased expression of GATA5 mRNA (PMID 21127053)
- NR1I2 protein promotes the reaction [Rifampin results in decreased expression of GCK protein] (PMID 26616219)
- 4-phenylbutyric acid inhibits the reaction [Rifampin results in increased expression of GPT protein] (PMID 27470132)
- [Rifampin co-treated with Acetaminophen] results in decreased activity of GPT protein (PMID 24685772)
- Ketoconazole inhibits the reaction [Rifampin results in increased expression of GSTA1 mRNA] (PMID 16608920)
- [Tetrachlorodibenzodioxin co-treated with Rifampin] results in increased expression of GSTA1 mRNA (PMID 29162470)
- [Rifampin co-treated with Monocrotophos] results in increased expression of GSTP1 mRNA (PMID 22733800)
- [Rifampin co-treated with Monocrotophos] results in increased expression of GSTP1 protein (PMID 22733800)
- GSTT1 gene polymorphism affects the susceptibility to [Isoniazid co-treated with Rifampin] (PMID 20485159)
- GSTT1 gene polymorphism results in increased susceptibility to [Isoniazid co-treated with Rifampin co-treated with Pyrazinamide] (PMID 18397238)
- [Rifampin co-treated with NR1I2 protein] results in increased expression of HBEGF mRNA (PMID 21127053)
- Rifampin inhibits the reaction [trichostatin A inhibits the reaction [[PIAS1 co-treated with SUMO3] inhibits the reaction [NCOR2 protein promotes the reaction [NR1I2 protein binds to HDAC3 protein]]]] (PMID 26883953)
- [Rifampin co-treated with NR1I2 protein] results in decreased expression of HDAC5 mRNA (PMID 21127053)
- [Rifampin co-treated with NR1I2 protein] results in increased expression of HEY1 mRNA (PMID 21127053)
- [Rifampin co-treated with NR1I2 protein] results in increased expression of HIF1A mRNA (PMID 21127053)
- dorsomorphin inhibits the reaction [Rifampin results in increased expression of HMOX1 protein] (PMID 31678598)
- [Rifampin co-treated with NR1I2 protein] results in decreased expression of HNF4A mRNA (PMID 21127053)
- Rifampin inhibits the reaction [HNF4A protein binds to SULT1E1 enhancer] (PMID 21764778)
- Rifampin promotes the reaction [MED1 protein binds to HNF4A protein] (PMID 21292004)
- Rifampin promotes the reaction [NCOA1 protein binds to HNF4A protein] (PMID 21292004)
- Rifampin promotes the reaction [NCOA2 protein binds to HNF4A protein] (PMID 21292004)
- Rifampin promotes the reaction [NCOA6 protein binds to HNF4A protein] (PMID 21292004)
- Rifampin promotes the reaction [NR1I2 protein binds to HNF4A protein] (PMID 21764778)
- Rifampin promotes the reaction [PPARGC1A protein binds to HNF4A protein] (PMID 21292004)
- [Rifampin results in increased activity of NR1I2 protein] inhibits the reaction [HNF4A protein binds to SULT1E1 enhancer] (PMID 21764778)
- 4-phenylbutyric acid inhibits the reaction [Rifampin results in increased expression of HSPA5 mRNA] (PMID 27470132)
- 4-phenylbutyric acid inhibits the reaction [Rifampin results in increased expression of HSPA5 protein] (PMID 27470132)
- [Rifampin co-treated with NR1I2 protein] results in increased expression of IGFBP1 mRNA (PMID 21127053)
- [Rifampin co-treated with NR1I2 protein] results in increased expression of IGFBP3 mRNA (PMID 21127053)
- [Rifampin co-treated with NR1I2 protein] results in increased expression of IGFBP4 mRNA (PMID 21127053)
- Chloroquine inhibits the reaction [Rifampin inhibits the reaction [Rotenone results in increased expression of IL1B mRNA]] (PMID 31648047)
- Rifampin inhibits the reaction [Rotenone results in increased expression of IL1B mRNA] (PMID 31648047)
- Chloroquine inhibits the reaction [Rifampin inhibits the reaction [Rotenone results in increased expression of IL6 mRNA]] (PMID 31648047)
- Rifampin inhibits the reaction [Rotenone results in increased expression of IL6 mRNA] (PMID 31648047)
- [Rifampin co-treated with NR1I2 protein] results in increased expression of JUN mRNA (PMID 21127053)
- [Rifampin co-treated with NR1I2 protein] results in increased expression of KLF2 mRNA (PMID 21127053)
- [Rifampin co-treated with NR1I2 protein] results in increased expression of KLF5 mRNA (PMID 21127053)
- [Rifampin co-treated with NR1I2 protein] results in increased expression of KLF6 mRNA (PMID 21127053)
- [Rifampin co-treated with NR1I2 protein] results in increased expression of LEFTY1 mRNA (PMID 21127053)
- [Rifampin co-treated with NR1I2 protein] results in increased expression of MAFF mRNA (PMID 21127053)
- Chloroquine promotes the reaction [Rifampin results in increased lipidation of MAP1LC3B protein] (PMID 31648047)
- Rifampin inhibits the reaction [Rotenone results in increased lipidation of MAP1LC3B protein] (PMID 31648047)
- Chloroquine inhibits the reaction [Rifampin inhibits the reaction [Rotenone results in increased phosphorylation of MAPK8 protein]] (PMID 31648047)
- Rifampin inhibits the reaction [Rotenone results in increased phosphorylation of MAPK8 protein] (PMID 31648047)
- Rifampin promotes the reaction [MED1 protein binds to and results in increased activity of NR1I2 protein] (PMID 22214767)
- Camptothecin inhibits the reaction [Rifampin promotes the reaction [NCOA1 protein binds to NR1I2 protein]] (PMID 29356861)
- Itraconazole promotes the reaction [Rifampin promotes the reaction [NR1I2 protein binds to NCOA1 protein]] (PMID 17998298)
- Ketoconazole inhibits the reaction [Rifampin promotes the reaction [NR1I2 protein binds to NCOA1 protein]] (PMID 16819505, 17438109, 17998298)
- Miconazole promotes the reaction [Rifampin results in increased expression of NCOA1 mRNA] (PMID 17998298)
- NCOA1 protein inhibits the reaction [[NR1I2 protein co-treated with Rifampin] results in decreased expression of SLC22A1 mRNA] (PMID 26920453)
- NCOA1 protein inhibits the reaction [[NR1I2 protein results in increased susceptibility to Rifampin] which results in decreased expression of SLC22A1 mRNA] (PMID 26920453)
- oxiconazole promotes the reaction [Rifampin promotes the reaction [NR1I2 protein binds to NCOA1 protein]] (PMID 17998298)
- pazopanib inhibits the reaction [Rifampin promotes the reaction [NCOA1 protein binds to NR1I2 protein]] (PMID 29356861)
- pimecrolimus inhibits the reaction [Rifampin promotes the reaction [NCOA1 protein binds to NR1I2 protein]] (PMID 29356861)
- Rifampin inhibits the reaction [NCOA1 protein binds to SLC22A1 promoter] (PMID 26920453)
- Rifampin inhibits the reaction [oxiconazole promotes the reaction [NR1I2 protein binds to NCOA1 protein]] (PMID 17998298)
- Rifampin promotes the reaction [NCOA1 protein binds to and results in increased activity of NR1I2 protein] (PMID 22214767)
- Rifampin promotes the reaction [NCOA1 protein binds to NR1I2 protein] (PMID 11581012, 28289823, 29356861)
- Rifampin promotes the reaction [NR1I2 protein binds to NCOA1 protein] (PMID 12072427, 16819505, 17438109)
- Rifampin inhibits the reaction [NCOR1 protein binds to and results in decreased activity of NR1I2 protein] (PMID 22214767)
- Rifampin inhibits the reaction [NCOR2 protein binds to and results in decreased activity of NR1I2 protein] (PMID 22214767)
- Rifampin inhibits the reaction [NCOR2 protein binds to NR1I2 protein] (PMID 28289823, 29356861)
- Rifampin inhibits the reaction [NR1I2 protein binds to NCOR2 protein] (PMID 25313206)
- Rifampin promotes the reaction [NR1I2 protein binds to NCOR2 protein] (PMID 12072427)
- [Rifampin co-treated with NR1I2 protein] results in increased expression of NPAS1 mRNA (PMID 21127053)
- [Rifampin co-treated with NR1I2 protein] results in increased expression of NPPB mRNA (PMID 21127053)
- [Isoniazid co-treated with Rifampin co-treated with Pyrazinamide co-treated with Ethambutol] affects the expression of NR1H4 (PMID 35835356)
- 1,5-benzothiazepine analog promotes the reaction [[Rifampin co-treated with RXRA] results in increased activity of NR1I2 protein] (PMID 21315811)
- 7-acetoxy-6,7-dihydro-6-(4-methoxyphenyl)pyrrolo(2,1-d)(1,5)benzothiazepine inhibits the reaction [[Rifampin co-treated with RXRA] results in increased activity of NR1I2 protein] (PMID 21315811)
- Camptothecin inhibits the reaction [Rifampin results in increased activity of NR1I2 protein] (PMID 29356861)
- caraway oil inhibits the reaction [Rifampin results in increased expression of NR1I2 mRNA] (PMID 30071242)
- Clove Oil inhibits the reaction [Rifampin results in increased expression of NR1I2 mRNA] (PMID 30071242)
- coriander oil inhibits the reaction [Rifampin results in increased expression of NR1I2 mRNA] (PMID 30071242)
- Doxorubicin inhibits the reaction [Rifampin results in increased activity of NR1I2 protein] (PMID 29356861)
- enilconazole inhibits the reaction [Rifampin results in increased activity of NR1I2 protein] (PMID 17438109)
- Epirubicin inhibits the reaction [Rifampin results in increased activity of NR1I2 protein] (PMID 29356861)
- [fexofenadine co-treated with Rifampin] results in increased activity of NR1I2 protein (PMID 20869355)
- Fluconazole inhibits the reaction [Rifampin results in increased activity of NR1I2 protein] (PMID 17438109)
- hydroxyitraconazole inhibits the reaction [Rifampin results in increased activity of NR1I2 protein] (PMID 17438109)
- Itraconazole promotes the reaction [Rifampin results in increased expression of NR1I2 mRNA] (PMID 17998298)
- jasmine oil inhibits the reaction [Rifampin results in increased expression of NR1I2 mRNA] (PMID 30071242)
- [Ketoconazole co-treated with Rifampin] results in increased activity of NR1I2 protein (PMID 20869355)
- Ketoconazole inhibits the reaction [Rifampin binds to and results in increased activity of NR1I2 protein] (PMID 17998298)
- Ketoconazole inhibits the reaction [Rifampin results in increased activity of NR1I2 protein] (PMID 16608920, 16819505, 17438109)
- lemongrass oil inhibits the reaction [Rifampin results in increased expression of NR1I2 mRNA] (PMID 30071242)
- [Loperamide co-treated with Rifampin] results in increased activity of NR1I2 protein (PMID 20869355)
- Miconazole inhibits the reaction [Rifampin results in increased activity of NR1I2 protein] (PMID 17438109)
- NR1I2 gene promotes the reaction [Rifampin results in increased metabolism of amprenavir] (PMID 18799805)
- NR1I2 gene promotes the reaction [Rifampin results in increased metabolism of Midazolam] (PMID 18799805)
- NR1I2 gene promotes the reaction [Rifampin results in increased metabolism of Nelfinavir] (PMID 18799805)
- NR1I2 gene promotes the reaction [Rifampin results in increased metabolism of Saquinavir] (PMID 18799805)
- NR1I2 protein affects the susceptibility to Rifampin (PMID 15670600)
- [NR1I2 protein co-treated with Rifampin] results in decreased expression of SLC22A1 mRNA (PMID 26920453)
- [NR1I2 protein co-treated with Rifampin] results in decreased expression of SULT1E1 mRNA (PMID 21764778)
- NR1I2 protein mutant form results in decreased susceptibility to Rifampin (PMID 17438109)
- NR1I2 protein promotes the reaction [Rifampin results in decreased expression of SLC2A2 protein] (PMID 26616219)
- NR1I2 protein promotes the reaction [Rifampin results in increased abundance of Lipids] (PMID 20079722)
- NR1I2 protein results in increased susceptibility to Rifampin (PMID 26920453, 27177772, 27918128)
- [NR1I2 protein results in increased susceptibility to Rifampin] which results in decreased expression of SLC22A1 mRNA (PMID 26920453)
- [NR1I3 protein co-treated with NR1I2 protein] results in increased susceptibility to Rifampin (PMID 25835148)
- ochratoxin A inhibits the reaction [Rifampin results in increased activity of NR1I2 protein] (PMID 26341324)
- Oils, Volatile inhibits the reaction [Rifampin results in increased expression of NR1I2 mRNA] (PMID 30071242)
- Oils, Volatile promotes the reaction [Rifampin results in increased expression of NR1I2 mRNA] (PMID 30071242)
- oxiconazole inhibits the reaction [Rifampin results in increased activity of NR1I2 protein] (PMID 17438109)
- pazopanib inhibits the reaction [Rifampin results in increased activity of NR1I2 protein] (PMID 29356861)
- pimecrolimus inhibits the reaction [Rifampin results in increased activity of NR1I2 protein] (PMID 29356861)
- PK 11195 inhibits the reaction [[Rifampin co-treated with RXRA] results in increased activity of NR1I2 protein] (PMID 21315811)
- Rifampin binds to and results in increased activity of NR1I2 protein (PMID 14977870, 15489543, 15630458)
- [Rifampin co-treated with Monocrotophos] results in increased expression of NR1I2 protein (PMID 22733800)
- [Rifampin co-treated with NR1I2 protein] results in decreased expression of SERPINA4 mRNA (PMID 21127053)
- [Rifampin co-treated with NR1I2 protein] results in decreased expression of STAT5A mRNA (PMID 21127053)
- [Rifampin co-treated with NR1I2 protein] results in increased expression of PCK1 mRNA (PMID 24204015)
- [Rifampin co-treated with NR1I2 protein] results in increased expression of PIP4K2A mRNA (PMID 21127053)
- [Rifampin co-treated with NR1I2 protein] results in increased expression of SERPINB1 mRNA (PMID 21127053)
- [Rifampin co-treated with NR1I2 protein] results in increased expression of SERPINB8 mRNA (PMID 21127053)
- [Rifampin co-treated with NR1I2 protein] results in increased expression of SERPINB9 mRNA (PMID 21127053)
- [Rifampin co-treated with NR1I2 protein] results in increased expression of SERPINE1 mRNA (PMID 21127053)
- [Rifampin co-treated with NR1I2 protein] results in increased expression of SGK2 mRNA (PMID 21127053, 24204015)
- [Rifampin co-treated with NR1I2 protein] results in increased expression of SGK2 protein (PMID 24204015)
- [Rifampin co-treated with NR1I2 protein] results in increased expression of SMAD9 mRNA (PMID 21127053)
- [Rifampin co-treated with NR1I2 protein] results in increased expression of SOCS3 mRNA (PMID 21127053)
- [Rifampin co-treated with NR1I2 protein] results in increased expression of UGT1A1 mRNA (PMID 18098064)
- [Rifampin co-treated with NR1I2 protein] results in increased expression of VEGFD mRNA (PMID 21127053)
- [Rifampin co-treated with RXRA] results in increased activity of NR1I2 protein (PMID 21315811)
- Rifampin inhibits the reaction [oxiconazole results in increased expression of NR1I2 mRNA] (PMID 17998298)
- Rifampin inhibits the reaction [trichostatin A results in increased acetylation of NR1I2 protein] (PMID 26883953)
- Rifampin promotes the reaction [NR1I2 protein binds to SGK2 promoter] (PMID 24204015)
- Rifampin promotes the reaction [NR1I2 protein results in decreased expression of SLC22A1 mRNA] (PMID 26920453)
- SGK2 mutant form inhibits the reaction [[Rifampin co-treated with NR1I2 protein] results in increased expression of PCK1 mRNA] (PMID 24204015)
- sodium arsenite inhibits the reaction [Rifampin results in increased activity of NR1I2 protein] (PMID 15833926)
- sulforaphane inhibits the reaction [Rifampin results in increased activity of NR1I2 protein] (PMID 29933105)
- trichostatin A affects the reaction [Rifampin affects the localization of NR1I2 protein] (PMID 26883953)
- triptolide inhibits the reaction [Rifampin results in increased activity of NR1I2 protein] (PMID 35678845)
- [Rifampin co-treated with Monocrotophos] results in increased expression of NR1I3 mRNA (PMID 22733800)
- [Rifampin co-treated with Monocrotophos] results in increased expression of NR1I3 protein (PMID 22733800)
- Rifampin inhibits the reaction [[Acetaminophen co-treated with [ferric nitrate results in increased abundance of Iron]] results in increased cleavage of PARP1 protein] (PMID 31678598)
- [Rifampin co-treated with PPARA protein co-treated with RXRA protein] results in decreased expression of UGDH mRNA (PMID 16292757)
- [Isoniazid co-treated with Rifampin co-treated with Pyrazinamide co-treated with Ethambutol] results in increased expression of SLC10A1 (PMID 35835356)
- Rifampin inhibits the reaction [SLC22A11 protein results in increased uptake of Thyroxine] (PMID 38761188)
- Rifampin inhibits the reaction [SLCO1B1 protein results in increased import of estradiol-17 beta-glucuronide] (PMID 16479312, 26750564)
- Rifampin inhibits the reaction [SLCO1B1 protein results in increased import of Taurocholic Acid] (PMID 16479312)
- Rifampin inhibits the reaction [SLCO1B1 protein results in increased uptake of and results in increased susceptibility to cerivastatin] (PMID 23564645)
- Rifampin inhibits the reaction [SLCO1B1 protein results in increased uptake of and results in increased susceptibility to cyanoginosin LR] (PMID 23564645)
- Rifampin inhibits the reaction [SLCO1B1 protein results in increased uptake of and results in increased susceptibility to Fluvastatin] (PMID 23564645)
- Rifampin inhibits the reaction [SLCO1B1 protein results in increased uptake of and results in increased susceptibility to pitavastatin] (PMID 23564645)
- Rifampin inhibits the reaction [SLCO1B1 protein results in increased uptake of and results in increased susceptibility to Pravastatin] (PMID 23564645)
- Rifampin inhibits the reaction [SLCO1B1 protein results in increased uptake of and results in increased susceptibility to Rosuvastatin Calcium] (PMID 23564645)
- Rifampin inhibits the reaction [SLCO1B1 protein results in increased uptake of epyrifenacil metabolite] (PMID 34619012)
